Reaction: Medium-chain length Polyhydroxyalkanoate growing. + (R)-Hydroxyhexanoyl-CoA = C6:0-Medium-chain length Polyhydroxyalkanoate + CoA
Not balanced or not checked.

The same reaction in each source database:
- BiGG: (R)-Hydroxyhexanoyl-CoA + Medium-chain length Polyhydroxyalkanoate growing. = Coenzyme A + C6:0-Medium-chain length Polyhydroxyalkanoate
- BiGG: Coenzyme A + C6:0-Medium-chain length Polyhydroxyalkanoate = (R)-Hydroxyhexanoyl-CoA + Medium-chain length Polyhydroxyalkanoate growing.
- ModelSEED: CoA + C6:0-Medium-chain length Polyhydroxyalkanoate = Medium-chain length Polyhydroxyalkanoate growing. + (R)-Hydroxyhexanoyl-CoA

Names: Poly-(3-hydroxyalkanoate) depolymerase; DPHAPC60; Poly-(3-hydroxyalkanoate) polymerase

Source identifiers: BiGG DPHAPC60, BiGG PHAPC60, ModelSEED rxn12764
MetaNetX MNXR97772
